7 reactions in ModelSEED biochemistry, ordered through shared intermediates.

1. N6-(L-1,3-Dicarboxypropyl)-L-lysine:NADP+ oxidoreductase (L-lysine-forming) (rxn00511): H2O + NADP + Saccharopine <=> NADPH + 2-Oxoglutarate + L-Lysine + H+. EC 1.5.1.8; dG'0 8.9 +/- 2.1 kcal/mol (dGPredictor)
2. L-2-aminoadipate:2-oxoglutarate aminotransferase (rxn01423): 2-Oxoglutarate + L-2-Aminoadipate <=> L-Glutamate + 2-Oxoadipate. EC 2.6.1.39; dG'0 -0.2 +/- 0.0 kcal/mol (openTECR)
3. 2-oxoadipate dehydrogenase complex (rxn01418): NAD + CoA + 2-Oxoadipate <=> NADH + CO2 + Glutaryl-CoA. EC 1.2.4.2, 1.8.1.4, 2.3.1.61
4. N6-(L-1,3-Dicarboxypropyl)-L-lysine:NAD+ oxidoreductase (rxn01662): H2O + NAD + Saccharopine <=> NADH + L-Glutamate + H+ + Allysine. EC 1.5.1.9
5. L-2-Aminoadipate-6-semialdehyde:NAD+ 6-oxidoreductase (rxn02226): H2O + NAD + Allysine => NADH + 2 H+ + L-2-Aminoadipate. EC 1.2.1.31
6. L-2-Aminoadipate-6-semialdehyde:NADP+ 6-oxidoreductase (rxn02227): H2O + NADP + Allysine => NADPH + 2 H+ + L-2-Aminoadipate. EC 1.2.1.31
7. L-alpha-aminoadipate delta-semialdehyde:NAD+ oxidoreductase (rxn17202): H2O + Allysine + NAD-P-OR-NOP <=> 2 H+ + L-2-Aminoadipate + NADH-P-OR-NOP. EC 1.2.1.31

The MetaCyc pathway above is L-lysine degradation XI (mammalian).
Classes: L-lysine Degradation; Proteinogenic Amino Acid Degradation; Amino Acid Degradation; Degradation/Utilization/Assimilation
Contained in: superpathway of L-lysine degradation